MNXR133932: reaction in the MetaNetX namespace

Reaction: 2',3'-Didehydro-3'-deoxythymidine 5'-phosphate (MNXM164073) + H2O (WATER) = stavudine (MNXM82711) + phosphate (MNXM9)
Not balanced or not checked.
Compounds:
- 2',3'-Didehydro-3'-deoxythymidine 5'-phosphate (MNXM164073; sabiorkM:23762)
- H2O (WATER; mnx:WATER), H2O, charge 0, SMILES [H]O[H]
- stavudine (MNXM82711; chebi:63581), C10H12N2O4, charge 0, SMILES CC1=CN([C@H]2C=C[C@@H](CO)O2)C(=O)NC1=O
- phosphate (MNXM9; chebi:43474), HO4P, charge -2, SMILES [H]OP(=O)([O-])[O-]
EC numbers: 3.1.3

The same reaction in each source database:
- SABIO-RK 9712: H2O + 2',3'-Didehydro-3'-deoxythymidine 5'-phosphate = Phosphate + Stavudine
